Virtual Cell model, repository virtualcell/vcdb: CM_PM19804630_MB1::Initial_events_EGFR_signaling

cloned from 'CM_PM19804630_MB1::Initial_events_EGFR_signaling' owned by user PraneetDangol
cloned from 'CM_PM19804630_MB1::Initial_events_EGFR_signaling' owned by user ModelBrick
cloned from 'savi_Orton2009 - ModelBrick1' owned by user mblinov
cloned from 'PERSONAL Orton2009 - ModelBrick1' owned by user savi06
cloned from 'Orton2009 - ModelBrick1' owned by user mblinov
cloned from 'Orton2009 - new' owned by user cab15130


Species
- species_0: symbol LR; initial 0
- species_1: symbol EGFR; initial 80000
- species_18: symbol EGFR_deg; initial 0
- species_25: symbol EGF; initial 1.0002e+07
- species_30: symbol proEGFR; initial 1

Reactions
1. EGF_Binding_Unbinding: species_1 + species_25 <=> species_0
   rate = ((k1_EGFR * EGF * EGFR) - (k2_EGFR * LR))
   in compartment
2. EGFReceptor_Degradation: species_0 => species_18
   rate = (k1_deg * LR)
   in compartment
3. EGFReceptor_Production: species_30 => species_1
   rate = v_EGFR
   in compartment
4. EGFReceptor_Degradation_Free: species_1 => species_18
   rate = (k1_deg * EGFR)
   in compartment

Parameters
k1_deg = 0.2 min-1; v_EGFR = 100 mmol.min-1.ml-1; k1_EGFR = 2.18503e-05 ml.min-1.mmol-1; k2_EGFR = 0.121008 min-1